Puniya2021 - CD4+ Th2 cell metabolism model (BioModels MODEL1909260005)

CD4+ T cells are critical components in the human immune system. They produce cytokines to fight against pathogens and abnormal cells and stimulate other cells, such as B cells, macrophages, and neutrophils, to generate an immune response. T helper 2 (Th2) cells are subtype CD4+ T cells that differentiate from naive CD4+ T cells in a specific cytokine environment. The Th2 cell model consists of 5252 reactions, 3156 metabolites, and 1127 genes. CD4+ T cell models helped identify drug targets and repurposable drugs against autoimmune diseases.
Publication: Integrative computational approach identifies drug targets in CD4+ T-cell-mediated immune disorders | Bhanwar Lal Puniya, Rada Amin, Bailee Lichter, Robert Moore, Alex Ciurej, Sydney J. Bennett, Ab Rauf Shah, Matteo Barberis, Tomáš Helikar | NPJ Systems Biology and Applications , 1/ 2021 , DOI: 10.1038/s41540-020-00165-3 | Department of Biochemistry, University of Nebraska-Lincoln, Lincoln, USA. Systems Biology, School of Biosciences and Medicine, Faculty of Health and Medical Sciences, University of Surrey, Guildford, UK. Centre for Mathematical and Computational Biology, CMCB, University of Surrey, Guildford, UK. Synthetic Systems Biology and Nuclear Organization, Swammerdam Institute for Life Sciences, University of Amsterdam, Amsterdam, The Netherlands. | CD4+ T cells provide adaptive immunity against pathogens and abnormal cells, and they are also associated with various immune-related diseases. CD4+ T cells’ metabolism is dysregulated in these pathologies and represents an opportunity for drug discovery and development. Genome-scale metabolic modeling offers an opportunity to accelerate drug discovery by providing high-quality information about possible target space in the context of a modeled disease. Here, we develop genome-scale models of naïve, Th1, Th2, and Th17 CD4+ T-cell subtypes to map metabolic perturbations in rheumatoid arthritis, multiple sclerosis, and primary biliary cholangitis. We subjected these models to in silico simulations for drug response analysis of existing FDA-approved drugs and compounds. Integration of disease-specific differentially expressed genes with altered reactions in response to metabolic perturbations identified 68 drug targets for the three autoimmune diseases. In vitro experimental validation, together with literature-based evidence, showed that modulation of fifty percent of identified drug targets suppressed CD4+ T cells, further increasing their potential impact as therapeutic interventions. Our approach can be generalized in the context of other diseases, and the metabolic models can be further used to dissect CD4+ T-cell metabolism.

Format: SBML (L3V1)